a 5'-end diphospho-guanosine in mRNA (cpd42923) in ModelSEED biochemistry

Formed in:
- H2O + a 5'-end triphospho-guanosine in mRNA <=> Phosphate + H+ + a 5'-end diphospho-guanosine in mRNA (rxn54939)
Consumed in:
- GTP + H+ + a 5'-end diphospho-guanosine in mRNA <=> PPi + a 5'-end (5'-triphosphoguanosine)-guanosine in mRNA (rxn54942)
- 2 H+ + N(epsilon)-GMP-L-lysyl-[protein] + a 5'-end diphospho-guanosine in mRNA <=> a 5'-end (5'-triphosphoguanosine)-guanosine in mRNA + L-lysyl-[protein] (rxn54943)